A pathway curated in 5 organisms.

Members:
- L-lysine 2,3-aminomutase (EC 5.4.3.2), 4 proteins: L-lysine = (3S)-3,6-diaminohexanoate
- 3-keto-5-aminohexanoate cleavage enzyme (EC 2.3.1.247), 3 proteins: (5S)-5-amino-3-oxohexanoate + acetyl-CoA = (3S)-3-aminobutanoyl-CoA + acetoacetate
- 3-aminobutyryl-CoA ammonia lyase (EC 4.3.1.14), 2 proteins: (3S)-3-aminobutanoyl-CoA = (2E)-butenoyl-CoA + NH4(+)
- L-erythro-3,5-diaminohexanoate dehydrogenase (EC 1.4.1.11), 2 proteins: (3S,5S)-3,5-diaminohexanoate + NAD(+) + H2O = (5S)-5-amino-3-oxohexanoate + NH4(+) + NADH + H(+)
- Lysine 5,6-aminomutase beta subunit (EC 5.4.3.3), 1 protein: (3S)-3,6-diaminohexanoate = (3S,5S)-3,5-diaminohexanoate; D-lysine = (2R,5S)-2,5-diaminohexanoate
- Lysine 5,6-aminomutase alpha subunit (EC 5.4.3.3), 1 protein: (3S)-3,6-diaminohexanoate = (3S,5S)-3,5-diaminohexanoate; D-lysine = (2R,5S)-2,5-diaminohexanoate
- 3-aminobutyryl-CoA aminotransferase (EC 2.6.1.111), 1 protein: (3S)-3-aminobutanoyl-CoA + 2-oxoglutarate = acetoacetyl-CoA + L-glutamate

Pathway: L-lysine degradation via acetate pathway (amino-acid degradation).
